# WD40 repeat-containing protein SMU1
KEGG ortholog K13111
Symbol: SMU1

## Functional classification
KEGG Orthology (KO) > Brite Hierarchies > Protein families: genetic information processing > Spliceosome
Spliceosome > Complex B > Other components > Complex B specific factors

## Genes in model organisms
Homo sapiens (human): SMU1
Mus musculus (house mouse): Smu1
Drosophila melanogaster (fruit fly): Smu1
Caenorhabditis elegans (nematode): smu-1
Arabidopsis thaliana (thale cress): SMU1
Rattus norvegicus (rat): Smu1
Danio rerio (zebrafish): smu1a, smu1b
Oryza sativa japonica (Japanese rice): 4326991

## References
Sugaya K et al. Enlargement of speckles of SF2/ASF due to loss of function of Smu1 is characterized in the mammalian temperature-sensitive mutant. RNA Biol 8:488-95 (2011) doi:10.4161/rna.8.3.14656
Chung T et al. Plant SMU-1 and SMU-2 homologues regulate pre-mRNA splicing and multiple aspects of development. Plant Physiol 151:1498-512 (2009) doi:10.1104/pp.109.141705
